Possible Homo sapiens genes, matched automatically to the figure's text: VCAM1, SRC, CD36, VEGFC, GC, CCL24, CCL17, CCL22, JAK2, STAT3, TAM, BCL2

Caption: Mechanism linking dyslipidaemia and gastric cancer. The left side of the figure shows the inflammatory mechanisms associated with HDL and LDL both inside and outside the vasculature, which in turn drive the activation of relevant signalling pathways and cytokine release. The right side of the figure shows the mechanisms associated with representative inflammatory factors involved in gastric cancer progression and angiogenesis
Paper: Correlation between dyslipidaemia and gastric cancer: pathogenesis to prevention and treatment strategies. Tao Wu, et al. Lipids Health Dis. 2025;24(NA). PMC12144744, F1
Pathway figure: Mechanism linking dyslipidaemia and gastric cancer
